Regulation of vegetative development and flowering by sugars through T6P and SnRK1
Trehalose-6-phosphate and SnRK1 kinases in plant development and signaling: the emerging picture. Allen Y.-L. Tsai, et al. Front Plant Sci. 2014;5:119. PMC3978363, F3

Regulation of vegetative development and flowering by sugars through T6P and SnRK1. Model showing regulation of vegetative development and flowering by sugars through T6P and SnRK1. Sugars regulate vegetative and reproductive developmental phase transitions through the antagonistic action of T6P and SnRK1. T6P inhibits SnRK1 activity in young leaves to promote growth, while SnRK1 delays vegetative growth and flowering in response to energy depletion through bZIP activation, which in turn represses T6P accumulation. T6P promotes flowering through the photoperiod pathway by activating FT in the leaves and via the miRNA156/SPL age pathways at the SAM by inhibiting miR156. Sugars also regulate vegetative phase change through the miR156/SPL pathway by repressing miR156. Question marks and dotted lines denote possible relationships between genes and/or signaling molecules (see text for details).
